# Iobenguane Drug Metabolism (PW132377)

Organism: Homo sapiens
Category: Metabolic

## Description
Iobenguane is a drug that is not metabolized by the human body as determined by current research and biotransformer analysis. Iobenguane passes through the liver and is then excreted from the body mainly through the kidney.

## Proteins
Solute carrier organic anion transporter family member 1B1 (SLCO1B1, Q9Y6L6)

## Compounds and other labels in the diagram
Liver

## References
PMID 29126136